Hsp90b1-Cnpy3 complex
Organism: Mus musculus
Source: CORUM 5.0

Subunits:
1. Cnpy3
2. Hsp90b1